Regulon: nikR regulon
Species: Escherichia coli K-12 MG1655
Database: CoryneRegNet 7
Regulator gene: b3481, DNA-binding transcriptional repressor NikR

Repressed targets (6):
Operon starting at b3476
  - nikA (b3476), Ni(2(+)) ABC transporter periplasmic binding protein: site GTATGACGAATACTTAAAATCGTCATAC, experimental (RegulonDB)
  - nikR (b3481), DNA-binding transcriptional repressor NikR: experimental (RegulonDB)
  - nikE (b3480), Ni(2(+)) ABC transporter ATP binding subunit NikE: experimental (RegulonDB)
  - nikB (b3477), Ni(2(+)) ABC transporter membrane subunit NikB: experimental (RegulonDB)
  - nikC (b3478), Ni(2(+)) ABC transporter membrane subunit NikC: experimental (RegulonDB)
  - nikD (b3479), Ni(2(+)) ABC transporter ATP binding subunit NikD: experimental (RegulonDB)
